Text mining of the figure suggests these Homo sapiens genes: LPA, CFTR, NHERF2

Caption: LPA2 and CFTR are physically associated with NHERF2, which clusters LPA2 and CFTR into a macromolecular signaling complex at the apical plasma membranes of gut epithelia. This macromolecular complex is the foundation of functional coupling between LPA signaling and CFTR-mediated Cl− transport. Upon LPA stimulation of the receptor, adenylate cyclase is inhibited through the Gipathway, leading to a decrease in cAMP level. This decreased local or compartmentalized accumulation of cAMP results in the reduced activation of Cl− channel in the vicinity by CFTR agonists (e.g., adenosine) (adapted from ref. ).
Paper: CFTR Chloride Channel in the Apical Compartments: Spatiotemporal Coupling to its Interacting Partners. Chunying Li, et al. Integr Biol (Camb). ;2(4):161-177. PMC2989726, Fig. 5
Pathway figure: CFTR Chloride Channel in the Apical Compartments: Spatiotemporal Coupling to its Interacting Partners
